Ptgis, prostaglandin I2 (prostacyclin) synthase (Rattus norvegicus)
============================================================

Lipid-related gene in the LIPID MAPS Proteome Database (LMP012521). Gene ID 25527. UniProt Q62969.

Synonyms: PGIS;
Map Location: 3q42
EC Number: 5.3.99.4
Summary: catalyzes the conversion of prostaglandin H2 to prostacyclin in prostaglandin biosynthesis [RGD, Feb 2006]
Catalytic Activity: (5Z,13E)-(15S)-9-alpha,11-alpha-epidioxy-15- hydroxyprosta-5,13-dienoate = (5Z,13E)-(15S)-6,9-alpha-epoxy-11- alpha,15-dihydroxyprosta-5,13-dienoate.
Cofactor: Name=heme; Xref=ChEBI:CHEBI:30413; Evidence= ;
Function: Catalyzes the isomerization of prostaglandin H2 to prostacyclin (= prostaglandin I2)
Similarity: Belongs to the cytochrome P450 family
Subcellular Location: Endoplasmic reticulum membrane; Single-pass membrane protein.
KEGG pathways: Arachidonic acid metabolism; Metabolic pathways
GO function: heme binding (IBA); iron ion binding (IEA); monooxygenase activity (IEA); oxidoreductase activity, acting on paired donors, with incorporation or reduction of molecular oxygen (IEA); prostaglandin-I synthase activity (IDA)
GO process: cellular response to hypoxia (ISS); cellular response to interleukin-1 (ISS); cellular response to interleukin-6 (ISS); negative regulation of inflammatory response (ISS); negative regulation of NF-kappaB transcription factor activity (ISS); negative regulation of nitric oxide biosynthetic process (ISS); positive regulation of angiogenesis (ISS); positive regulation of execution phase of apoptosis (ISS); positive regulation of peroxisome proliferator activated receptor signaling pathway (ISS); prostaglandin biosynthetic process (ISS); regulation of apoptotic process (IBA); response to hypoxia (IMP)
GO component: caveola (ISS); endoplasmic reticulum (ISS); extracellular space (IDA); integral component of membrane (IEA); nucleus (ISS)
Domains: Cytochrome P450; Cytochrome P450, E-class, group IV; Cytochrome P450, cholesterol 7-alpha-monooxygenase-type; Prostacyclin synthase